rfx2 (ZFIN:ZDB-GENE-050227-4)
GO-CAM causal activity model. Organism: Danio rerio.

Annotated activities:
- rfx2 acts causally upstream of or within determination of left/right symmetry [PMID 22233545]
- rfx2 acts causally upstream of or within Kupffer's vesicle development [PMID 22233545]